RXRG (retinoid X receptor, gamma)
Signalling relations curated in SPIKE. Organism: Homo sapiens.

- Member of: RXR (family)
- Upstream: RARB activates (+) RXRG by transcription regulation [Barger 1997, PMID 9006910]
- Upstream: RARA regulates (effect not stated) RXRG by transcription regulation [Balmer 2005, PMID 16081280]
- Interacts with: LRSAM1 (IP) [PMID 16169070, 16713569]; RARA (IP) [PMID 16189514, 16713569]; CHGB (IP) [PMID 16169070]; RARG [PMID 16189514]; PPARG (IP) [PMID 16189514]; PPARA (IP) [PMID 16169070]; NR4A1 (IP) [PMID 16713569]; PNO1 (Y2H) [PMID 16169070]; RARB [PMID 16189514]